Transport cycle of FhuCDB
Cryo-EM reveals unique structural features of the FhuCDB Escherichia coli ferrichrome importer. Wenxin Hu, et al. Commun Biol. 2021;4:1383. PMC8660799, F5

Without the substrate, FhuCDB cycles through inward-open (states 1, 5) and outward-open (state 2) upon ATP binding, ATP hydrolysis, and ADP release. With the substrate, FhuD in FhuCDB (state 2) is replaced by the substrate-loaded FhuD (state 3). The substrate is then released to FhuB and transferred down the translocation pathway (state 4). After ATP hydrolysis, FhuB opens the cytosolic gate and releases the substrate into the cytosol (state 5).
